Possible Homo sapiens genes, matched automatically to the figure's text: CGAS, NLRP3, FEN1, STIM1

Caption: Regulation of cGAS-STING by metal ions. Both Fe2+ and Zn2+ increase the binding affinity of cGAS to DNA, thereby activating the cGAS-STING pathway. However, the action of Zn2+ can be inhibited by the Zn2+ chelating agent TPEN. Additionally, Zn2+ can increase the production of reactive oxygen species and inhibit autophagy, leading to mitochondrial dysfunction and subsequent activation of the cGAS-STING pathway. The ZnS@BSA (bovine serum albumin) preparation of Zn2+ can also activate the cGAS-STING pathway. Similarly, Mn2+ can enhance the signaling of cGAS-STING by increasing the binding affinity between cGAMP and STING, promoting the release of mtDNA. Furthermore, excessive Ca2+ can cause the opening of the mitochondrial permeability transition pore, allowing mtDNA to escape and activate both the cGAS-STING pathway and NLRP3 inflammasomes. In the endoplasmic reticulum, Ca2+ mediates the transport of STING, blocking the localization of STING, leading to its transportation to the ERGIC and Golgi for activation. cGAS Cyclic GMP-AMP synthase, cGAMP 2′3′cyclic GMP–AMP, STING stimulator of interferon genes, TBK1 TANK-binding kinase 1, IRF3 interferon regulatory factor 3, BSA bovine serum albumin, TPEN a chelator with strong affinities for Zn2+, Fe2+ and Mn2+, mtDNA mitochondrial DNA, oxDNA oxidative DNA, FEN1 flap endonuclease 1, STIM1 STING and protein-matrix interacting molecule 1
Paper: The cGAS-STING pathway: a therapeutic target in diabetes and its complications. Wenjie He, et al. Burns Trauma. 2024;12(NA). PMC10838060, F10
Pathway figure: CGAS-STING by metal ions
